Organism: Brucella melitensis biotype 2 (strain ATCC 23457)

Sub-pathway: lipid IV(A) from (3R)-3-hydroxytetradecanoyl-[acyl-carrier-protein] and UDP-N-acetyl-alpha-D-glucosamine
Step 1 of 6: Acyl-[acyl-carrier-protein]--UDP-N-acetylglucosamine O-acyltransferase, gene lpxA (BMEA_A1195), UniProt C0RJC0, EC 2.3.1.129
  a (3R)-hydroxyacyl-[ACP] + UDP-N-acetyl-alpha-D-glucosamine = a UDP-3-O-[(3R)-3-hydroxyacyl]-N-acetyl-alpha-D-glucosamine + holo-[ACP] [RHEA:67812]
  Location: Cytoplasm
  Function: Involved in the biosynthesis of lipid A, a phosphorylated glycolipid that anchors the lipopolysaccharide to the outer membrane of the cell.
  Evidence for the pathway: by sequence model
Step 2 of 6: UDP-3-O-acyl-N-acetylglucosamine deacetylase, gene lpxC (BMEA_A1472), UniProt C0RE63, EC 3.5.1.108
  a UDP-3-O-[(3R)-3-hydroxyacyl]-N-acetyl-alpha-D-glucosamine + H2O = a UDP-3-O-[(3R)-3-hydroxyacyl]-alpha-D-glucosamine + acetate [RHEA:67816]
  Cofactors: Zn(2+)
  Evidence for the pathway: by sequence model
Step 6 of 6: Tetraacyldisaccharide 4'-kinase, gene lpxK (BMEA_B0216), UniProt C0RKF4, EC 2.7.1.130
  a lipid A disaccharide + ATP = a lipid IVA + ADP + H(+) [RHEA:67840]
  Evidence for the pathway: by sequence model

Pathway: lipid IV(A) biosynthesis (glycolipid biosynthesis) in Brucella melitensis biotype 2 (strain ATCC 23457).
